SOL1 (SGD:S000005317)
GO-CAM causal activity model. Organism: Saccharomyces cerevisiae S288C.

Annotated activities:
- SOL1 has no recorded molecular function [no data found: GO_REF:0000015]
- SOL1 acts in tRNA export from nucleus [mutant phenotype: PMID 15454531]
Other statements:
- SOL1 (located in cytoplasm) [high throughput direct assay: PMID 14562095]
- SOL1 (located in nucleus) [direct assay: PMID 15454531]